Organism: Homo sapiens
Source: OmniPath curated transcription factor targets

Targets, with the resources that list them (19):
- ANOS1 (anosmin 1): CollecTRI, SIGNOR; PMID 31838646
- CDKN1A (cyclin dependent kinase inhibitor 1A): CollecTRI, DoRothEA, DoRothEA-A, PAZAR, TRRUST; PMID 17130157
- EPHA4 (EPH receptor A4): CollecTRI, SIGNOR; PMID 31838646
- EPHA5 (EPH receptor A5): CollecTRI, SIGNOR; PMID 31838646
- EPHA8 (EPH receptor A8): CollecTRI, SIGNOR; PMID 31838646
- ETV5 (ETS variant transcription factor 5): CollecTRI, SIGNOR; PMID 31838646
- FOXO6 (forkhead box O6): CollecTRI, SIGNOR; PMID 31838646
- GAS6 (growth arrest specific 6): CollecTRI, SIGNOR; PMID 31838646
- ID3 (inhibitor of DNA binding 3): CollecTRI, SIGNOR; PMID 31838646
- MYOD1 (myogenic differentiation 1): CollecTRI, SIGNOR; PMID 32991581
- MYOG (myogenin): CollecTRI, SIGNOR; PMID 32991581
- NEUROD1 (neuronal differentiation 1): CollecTRI, SIGNOR; PMID 31838646
- NEUROD4 (neuronal differentiation 4): CollecTRI, SIGNOR; PMID 31838646
- NFIX (nuclear factor I X): CollecTRI, SIGNOR; PMID 29106906
- PCK2 (phosphoenolpyruvate carboxykinase 2, mitochondrial): CollecTRI, DoRothEA, GEREDB, TRRUST; PMID 10085123
- RBFOX3 (RNA binding fox-1 homolog 3): CollecTRI, SIGNOR; PMID 31838646
- ROBO1 (roundabout guidance receptor 1): CollecTRI, SIGNOR; PMID 31838646
- SLIT1 (slit guidance ligand 1): CollecTRI, SIGNOR; PMID 31838646
- WNT5A (Wnt family member 5A): CollecTRI, SIGNOR; PMID 31838646

Transcription factor: NFIA (nuclear factor I A)
